MNXR104190: Galactose/N-acetylglucosamine 6-O-sulfotransferase, Golgi apparatus

Reaction: adenosine 3',5'-bisphosphate + Keratan sulfate II biosynthesis, precursor 6 = 3'-phosphoadenylyl sulfate + Keratan sulfate II biosynthesis, precursor 5
Not balanced or not checked.
Compounds:
- adenosine 3',5'-bisphosphate (MNXM1103458; chebi:58343), C10H11N5O10P2, charge -4, SMILES NC1=NC=NC2=C1N=CN2[C@@H]1O[C@H](COP(=O)([O-])[O-])[C@@H](OP(=O)([O-])[O-])[C@H]1O
- Keratan sulfate II biosynthesis, precursor 6 (MNXM12018; biggM:ksii_core4_pre6)
- 3'-phosphoadenylyl sulfate (MNXM1104555; chebi:58339), C10H11N5O13P2S, charge -4, SMILES NC1=NC=NC2=C1N=CN2[C@@H]1O[C@H](COP(=O)([O-])OS(=O)(=O)[O-])[C@@H](OP(=O)([O-])[O-])[C@H]1O
- Keratan sulfate II biosynthesis, precursor 5 (MNXM12017; biggM:ksii_core4_pre5)

The same reaction in each source database:
- BiGG S6T16g (Galactose/N-acetylglucosamine 6-O-sulfotransferase, Golgi apparatus): H+ + Keratan sulfate II biosynthesis, precursor 6 + Adenosine 3',5'-bisphosphate = Keratan sulfate II biosynthesis, precursor 5 + 3'-Phosphoadenylyl sulfate
